RCVRN (Homo sapiens): relations recorded in Comparative Toxicogenomics Database
Gene-to-gene relations here were derived automatically, often by joining two papers through a shared chemical. They need not mean that one gene acts on the other.

RCVRN has its expression controlled by APP [PMID 21298039].
RCVRN is affected by 2-palmitoylglycerol [PMID 37199045]; 3,3',5,5'-tetrabromobisphenol A [PMID 36126549]; 4,4'-sulfonyldiphenol [PMID 31601247]; Aluminum [PMID 21298039]; Delta(9)-tetrahydrocannabinol [PMID 29691375]; aflatoxin B1 [PMID 27153756]; benzo[a]pyrene [PMID 27901495]; bisphenol A [PMID 25181051, 31601247, 33670352, 36126549]; formaldehyde [PMID 27905399]; fulvestrant [PMID 31601247]; nickel sulfate [PMID 16780908].